A compound

[Properties]
  Formula: C33H52O5
  Exact mass: 528.3815
  Mol weight: 528.76

This compound is Pachymic acid.
KEGG compound C17044

[Cross-references]
  CAS: 29070-92-6
  PubChem: 96023522
  KNApSAcK: C00023810
  NIKKAJI: J126.682I
